Core interactions between the mTOR pathway and Alzheimer's disease
The emerging roles of protein homeostasis‐governing pathways in Alzheimer's disease. Ji Cheng, et al. Aging Cell. 2018 Oct;17(5):e12801. PMC6156496, F4

Candidate Homo sapiens genes, from OCR of the figure and alias matching: FOXO1, RHEB, ATF4, TFEB, MTHFD2, HIF1A, EIF4E
Candidate Mus musculus genes, from OCR of the figure and alias matching: Foxo1, Rheb, Atf4, Tfeb, Mthfd2, Hif1a, Eif4e
